Bmpr1b: innate immunity interactions
Curated in InnateDB. Organism: Mus musculus.

ZFYVE16 interacts with Bmpr1b (physical association). anti tag coimmunoprecipitation, epithelial cell, embryonic kidney cell line, PMID 17272273